Automatic matches of the figure's words to Homo sapiens gene names (unchecked): CD44, AMOT, LIN28B, MST1, NF2, MYC, SAV1, AJUBA, LATS1, LATS2, YAP1, VGLL4, CCND1, FOXM1, PLCB4

Caption: Schematic representation showing NF2/merlin-Hippo signaling cascade dysregulation in malignant mesothelioma (MM) cells. Signals from the extracellular environment, transduced via cell-cell contact (cadherin), cell-matrix contact (CD44 and integrin), and/or growth factor receptors (receptor tyrosine kinases, RTKs), affect merlin tumor-suppressive activity. Activated (underphosphorylated) merlin regulates the Hippo signaling cascade and suppresses the activity of the YAP1/TAZ transcriptional coactivators. As MMs show frequent alteration of merlin (the NF2 gene product) and Hippo pathway components including LATS1/2, the resultant underphosphorylated (activated) YAP1/TAZ transcriptional coactivators enhance the expression of many pro-oncogenic genes including CCDN1, FOXM1, CTGF, and PLCB4 in MM cells. P: phosphorylation, Ub: ubiquitination.
Paper: Targeting the Hippo Pathway Is a New Potential Therapeutic Modality for Malignant Mesothelioma. Yoshitaka Sekido. Cancers (Basel). 2018 Apr;10(4):90. PMC5923345, Figure 1
Pathway figure: NF2/merlin-Hippo signaling cascade dysregulation
